Organism: Neisseria gonorrhoeae

Sub-pathway: 5,6,7,8-tetrahydrofolate from 7,8-dihydrofolate
Step 1 of 1: Dihydrofolate reductase, gene folA, UniProt P04174, EC 1.5.1.3
  (6S)-5,6,7,8-tetrahydrofolate + NADP(+) = 7,8-dihydrofolate + NADPH + H(+) [RHEA:15009]

Pathway: tetrahydrofolate biosynthesis (cofactor biosynthesis) in Neisseria gonorrhoeae.
